Retinoid refractoriness due to phosphorylation of retinoid X receptor A and its restoration by acyclic retinoid in hepatocellular carcinoma (HCC) cells [modified from reference ()]
Retinoid roles in blocking hepatocellular carcinoma. Yohei Shirakami, et al. Hepatobiliary Surg Nutr. 2015 Aug;4(4):222-228. PMC4526759, F1

Retinoid refractoriness due to phosphorylation of retinoid X receptor α and its restoration by acyclic retinoid in hepatocellular carcinoma (HCC) cells [modified from reference ()]. When acyclic retinoid (ACR) binds to and activates retinoid X receptor (RXR) α in normal hepatocytes, the receptor forms homodimers and/or heterodimers with other nuclear receptors, including retinoic acid receptors (RARs). This results in expression of target genes, which regulate normal cell proliferation and differentiation and modulate the induction of apoptosis and cell cycle progression, by binding to the specific response elements. Thereafter, RXRα dissociates from the dimer and is degraded by the proteasome via ubiquitination (Ub) (A). In HCC cells, several types of receptor tyrosine kinases (RTKs), such as epidermal growth factor receptor superfamily, and their downstream Ras/mitogen-activated protein kinase (MAPK) pathway are highly activated, which results in the phosphorylation of ERK and RXRα and subsequent suppression of dimer formation and transactivation functions of RXRα (refractoriness to retinoid). Phosphorylated-RXRα (pi-RXRα) escapes from ubiquitination and proteasomal degradation and accumulates in liver cells (B). Subsequently, pi-RXRα interferes with the physiological actions of the remaining unphosphorylated RXRα, presumably in a dominant-negative manner, contributing to liver carcinogenesis (C). ACR inhibits phosphorylation of RXRα, restores the function of the receptor, and activates transcriptional activity of the responsive element (D). This is accomplished by inhibiting the Ras/MAPK signaling pathway and the ligand-dependent RTK activities, which contribute to prevention of liver carcinogenesis and suppression of growth in HCC cells (E).
